Reaction catalysed:
- (4S)-4-hydroxy-2-oxoglutarate = glyoxylate + pyruvate
Rhea reactions: (4S)-4-hydroxy-2-oxoglutarate = glyoxylate + pyruvate (RHEA:35639)
Pathways recorded on its proteins:
- Carbohydrate acid metabolism; 2-dehydro-3-deoxy-D-gluconate degradation; D-glyceraldehyde 3-phosphate and pyruvate from 2-dehydro-3-deoxy-D-gluconate (4)
- Carbohydrate metabolism; glyoxylate and dicarboxylate metabolism (4)

Swiss-Prot proteins (4 in 4 organisms):
- Escherichia coli (strain K12): eda (P0A955)
- Escherichia coli O157:H7: eda (P0A957)
- Escherichia coli O6:H1 (strain CFT073 / ATCC 700928 / UPEC): eda (P0A956)
- Shigella flexneri: SF1860 (P0A958)

This is EC 4.1.3.42, (4S)-4-hydroxy-2-oxoglutarate aldolase.
Other names: 2-keto-4-hydroxyglutaric aldolase; 4-hydroxy-2-ketoglutaric aldolase; hydroxyketoglutaric aldolase
Class: Lyases (EC 4.-.-.-) > Carbon-carbon lyases (EC 4.1.-.-) > Oxo-acid-lyases (EC 4.1.3.-)
Comments:
- The enzyme from the bacterium Escherichia coli is specific for the (S) enantiomer.
- That enzyme is trifunctional, and also catalyzes the reactions of EC 4.1.1.3 and EC 4.1.2.14. cf. EC 4.1.3.16.
